Category: Malignant lymphoma, lymphocytic, intermediate differentiation, diffuse
Organism: Homo sapiens
Source: DisGeNet, disease

Members (16):
- AK1, ARHGAP29, ATM, BIRC3, CCND1, CTNNB1, EIF4E, EIF4EBP1, GSK3B, MTOR, NOTCH1, PIK3CD, SYK, UBR5, WNT10A, WNT3